Collectin-12 (gene COLEC12, UniProt Q5KU26, HMDBP07618, locus 18pter-p11.3); also called CL-P1, Collectin placenta protein 1, Nurse cell scavenger receptor 2, Scavenger receptor class A member 4, Scavenger receptor with C-type lectin, hCL-P1

Organism: Homo sapiens
Location: Membrane; Single-pass type II membrane protein
General function: Involved in sugar binding
Specific function: Scavenger receptor that displays several functions associated with host defense. Promotes binding and phagocytosis of Gram-positive, Gram-negative bacteria and yeast. Mediates the recognition, internalization and degradation of oxidatively modified low density lipoprotein (oxLDL) by vascular endothelial cells. Binds to several carbohydrates including Gal-type ligands, D-galactose, L- and D-fucose, GalNAc, T and Tn antigens in a calcium-dependent manner and internalizes specifically GalNAc in nurse-like cells. Binds also to sialyl Lewis X or a trisaccharide and asialo-orosomucoid (ASOR). May also play a role in the clearance of amyloid beta in Alzheimer disease
Domains: Lectin_C (PF00059), Collagen; (PF01391)

Associated metabolites
Calcium; Lewis X trisaccharide; D-Galactose

Gene Ontology
Function: carbohydrate binding; sugar binding; binding

References
PMID 15489334, PMID 17974005, PMID 16177791, PMID 11162630, PMID 11564734, PMID 12761161, PMID 12601552, PMID 15845541, PMID 16868960, PMID 17420244